One subsystem of iEcHS_1320, a genome-scale metabolic model of Escherichia coli HS: 7 reactions and 5 genes.

- L-tartrate [periplasm] ⇌ L-tartrate [cytosol]. Tartrate facilitated transport periplasm, no gene assigned.
- 4-Hydroxyphenylacetate [periplasm] + H+ [periplasm] → 4-Hydroxyphenylacetate [cytosol] + H+ [cytosol]. 4 hydroxyphenylacetate transport in via proton symport periplasm, encoded by hpaX.
- ATP [cytosol] + L Cystine [periplasm] + H2O [cytosol] → ADP [cytosol] + L Cystine [cytosol] + H+ [cytosol] + Phosphate [cytosol]. L cystine uptake via ABC system periplasm (EC 3.6.3.21), no gene assigned.
- Aminoimidazole-riboside [periplasm] ⇌ Aminoimidazole-riboside [cytosol]. Aminoimidazole riboside facilitated transport periplasm, no gene assigned.
- Cellobiose [periplasm] + Phosphoenolpyruvate [cytosol] → Cellobiose 6 phosphate [cytosol] + Pyruvate [cytosol]. Cellobiose transport via PEPPyr  periplasm, encoded by EcHS_A1618 and EcHS_A1619 and EcHS_A1620.
- Phosphoenolpyruvate [cytosol] + Salicin [periplasm] → Pyruvate [cytosol] + Salicin 6-phosphate [cytosol]. Salicin transport via PEPPyr  periplasm, encoded by EcHS_A1618 and EcHS_A1619 and EcHS_A1620.
- 2 H+ [periplasm] + Oxaloacetate [periplasm] → 2 H+ [cytosol] + Oxaloacetate [cytosol]. Oxaloacetate transport via proton symport 2 H  periplasm, encoded by dctA.

Genes: hpaX, EcHS_A1618, EcHS_A1619, EcHS_A1620, dctA

Subsystem: Transport Inner Membrane